# dATP:cytidine 5'-phosphotransferase
KEGG reaction R01548

Equation:
dATP + Cytidine <=> dADP + CMP

Substrate-product pairs:
dATP / dADP (RC00002)
CMP / Cytidine (RC00017)

Pathways:
Pyrimidine metabolism (map00240)
Metabolic pathways (map01100)

Orthologs:
uridine kinase (udk, UCK, K00876): human UCKL1, UCK2, UCK1; budding yeast DAS2, URK1; Arabidopsis AT1G26190, UKL3, AT1G73980, UKL2, UKL5, UKL4, UK/UPRT1; E. coli udk
